MNXR144028: RXN-4731.c

Reaction: UDP (MNXM1102128) + Kinetin-7-N-glucoside (MNXM1368720) + H(+) (MNXM1) = kinetin (MNXM12033) + UDP-alpha-D-glucose (MNXM1364019)
Mass and charge balanced.
EC numbers: 2.4.1; 2.4.1.-

The same reaction in each source database:
- MetaCyc RXN-4731: UDP-alpha-D-glucose + kinetin => H+ + kinetin-7-N-glucoside + UDP
- ModelSEED rxn23994 (RXN-4731.c): Kinetin + UDP-GLUCOSE = UDP + kinetin-7-N-glucoside
- ModelSEED rxn23995 (RXN-4731.c.metaexp.CPD-12575): UDP-glucose + Kinetin = UDP + kinetin-7-N-glucoside
